MNXR175043: xenobiotic-transporting ATPase

Reaction: H(+) (MNXM1) [side 1] + ADP (MNXM40333) [side 1] + Candicidin D (MNXM736376) [side 2] + phosphate (MNXM9) [side 1] = ATP (MNXM3) [side 1] + Candicidin D (MNXM736376) [side 1] + H2O (WATER) [side 1]
Mass and charge balanced. Transport between compartments.
Compounds:
- H(+) (MNXM1; mnx:PROTON), H, charge 1, SMILES [H+]
- ADP (MNXM40333; chebi:456216), C10H12N5O10P2, charge -3, SMILES NC1=NC=NC2=C1N=CN2[C@@H]1O[C@H](COP(=O)([O-])OP(=O)([O-])[O-])[C@@H](O)[C@H]1O
- Candicidin D (MNXM736376; keggC:C06690), C59H84N2O18, charge 0, SMILES CC1/C=C/C=C/C=C/C=C/C=C/C=C/C=C/C(OC2O[C@H](C)[C@@H](O)[C@H](N)[C@@H]2O)CC2OC(O)(CC(O)CC(O)CC(O)CC(=O)CCCC(=O)CC(=O)OC1C(C)CC(C)C(O)CC(=O)C1=CC=C(N)C=C1)CC(O)C2C(=O)O
- phosphate (MNXM9; chebi:43474), HO4P, charge -2, SMILES [H]OP(=O)([O-])[O-]
- ATP (MNXM3; chebi:30616), C10H12N5O13P3, charge -4, SMILES NC1=NC=NC2=C1N=CN2[C@@H]1O[C@H](COP(=O)([O-])OP(=O)([O-])OP(=O)([O-])[O-])[C@@H](O)[C@H]1O
- H2O (WATER; mnx:WATER), H2O, charge 0, SMILES [H]O[H]
EC numbers: 3.6.3.44 (Transferred entry: 7.6.2.2)

The same reaction in each source database:
- ModelSEED rxn18740 (xenobiotic-transporting ATPase; 3.6.3.44-RXN.ce.metaexp.CPD-13108_CPD-13108; ATP phosphohydrolase (steroid-exporting); ATP phosphohydrolase (xenobiotic-exporting); MDR protein; P-glycoprotein; PDR protein; multidrug-resistance protein; pleiotropic-drug-resistance protein; steroid-transporting ATPase): H2O [inside] + ATP [inside] + FR-008-III [inside] = ADP [inside] + Phosphate [inside] + H+ [inside] + FR-008-III [outside]
